Time-Resolved Systems Medicine Reveals Viral Infection-Modulating Host Targets
Time-Resolved Systems Medicine Reveals Viral Infection-Modulating Host Targets. Christian Wiwie, et al. Syst Med (New Rochelle). 2019;2(1):1-9. PMC6524659, FIG. 2.

Schematic representation of intracellular signaling pathways that are involved in the regulation of innate immune responses against IAV. IAV infection is associated with unique PAMPs (red), which are recognized by PRRs such as TLRs, RLRs, and NLRs leading to the induction of different signaling pathways such as PI3K-Akt pathway, PKR signaling, OAS1/RNaseL pathway, TLR/RLRs/NLRs signaling, MAPK pathways (JNK pathway/p38 pathway), NF-κB pathways (canonical), and ERK1/2 pathway. After the secretion of interferons (IFN-α, -β) and tumor necrosis factors (TNF-α, -β), the noncanonical NF-κB pathway and STAT1/STAT pathways are stimulated, leading to the expression of several ISGs. At later time points, IAV-induced apoptosis is mainly mediated by TRIAL- and FASL-dependent activation of DRs and subsequent activation of casp3. Factors that were identified by TiCoNE analysis to be significantly enriched in IAV-infected mammalian cells are marked in blue ( and ). The defined role of each element is briefly described in . Symbols used in the figure: ⊣, inhibition; ⇢, activation; →, expression; P+, phosphorylation; U+, ubiquitination. casp3, caspase 3; DRs, death receptors; IAV, influenza A virus; ISGs, interferon-stimulated genes; NLRs, NOD-like receptors; PAMPs, pathogen-associated molecular patterns; PRRs, pathogen recognition receptors; RLRs, RIG-I-like receptor; TLRs, toll-like receptors.

Candidate Homo sapiens genes, from OCR of the figure and alias matching: TNFSF10, TNF, RSAD2, BAD, TRADD, TRAF2, RNASEL, RNASE1, JAK1, JAK2, TYK2, EIF2A, BID, TRIM25, TLR3, CASP7, CASP3, NLRP3, RELB, CASP1, MAVS, CASP9, IFIT3, IFIT2, IRF9, RBCK1, BAX, TSC2, TSC1, TRIM21, MTOR, IRF1, PML, SP100, CXCL10, CXCL11, IFI27, ISG15, IRF7, ADAR, NOS2, STAT2, TLR7, IRF3, IFI6
